A drug

Properties:
- Formula: C21H19N3O3S
- Exact mass: 393.1147
- Mol weight: 393.46

Efficacy:
- Antineoplastic, Topoisomerase II inhibitor

Targets:
- TOP2

Class:
- Antineoplastic
- DG01529  Topoisomerase inhibitor
- DG01527  Topoisomerase II inhibitor

This drug is Amsacrine (USAN/INN).
KEGG drug D02321
Also called: Amsidyl (TN)

Classification:
- Anatomical Therapeutic Chemical (ATC) classification > L ANTINEOPLASTIC AND IMMUNOMODULATING AGENTS > L01 ANTINEOPLASTIC AGENTS > L01X OTHER ANTINEOPLASTIC AGENTS > L01XX Other antineoplastic agents > L01XX01 Amsacrine
- Drug groups > Antineoplastic > DG01529  Topoisomerase inhibitor > DG01527  Topoisomerase II inhibitor
- Target-based classification of drugs > Enzymes > Isomerases (EC5) > DNA topoisomerase > TOP2

Comment:
- Same as: C01553
- ATC code: L01XX01

Cross-references:
- CAS: 51264-14-3
- PubChem: 7849380
- ChEBI: 2687
- PDB-CCD: ASW[PDBj]
- LigandBox: D02321
- J-GLOBAL: J1.056A
